Target: TRBD1
Organism: Homo sapiens
Identifier: P0DPI4
Protein name: T cell receptor beta diversity 1

Regulation collected from pathway and interaction resources:
- FOXP3 (Forkhead box protein P3) regulates transcription of TRBD1 [HTRIdb; PMID 20554955]

Intercellular roles and location: plasma membrane, receptor